Organism: Homo sapiens

Regulation collected from pathway and interaction resources:
1. AR (Androgen receptor) represses transcription of [this gene product] [ExTRI, HOCOMOCO, SIGNOR, TRRUST, DoRothEA confidence A; PMID 22971343, 23579488, 23995860]
2. FOXP3 (Forkhead box protein P3) regulates transcription of [this gene product] [HTRIdb; PMID 20554955]
3. KLF15 (Krueppel-like factor 15) induces transcription of [this gene product] [ExTRI, NTNU.Curated; PMID 19366843]
4. SP1 (Transcription factor Sp1) induces transcription of [this gene product] [ExTRI, NTNU.Curated; PMID 15814298]
5. SP3 (Transcription factor Sp3) induces transcription of [this gene product] [ExTRI, NTNU.Curated; PMID 15814298]
6. Transcription factors without a cited paper, each induces transcription of [this gene product]: NFE2L2 [KEGG-MEDICUS, ReMap, DoRothEA confidence D]
7. Transcription factors without a cited paper, each regulates transcription of [this gene product]: POU2F1 [HOCOMOCO, RegNetwork, TRED, DoRothEA confidence C]
8. Small molecules without a cited paper, each acts on [this gene product]: 148124, 30323, 31703, 60198 [CancerDrugsDB]
9. Binding partners, no direction known: ACIN1 [HPRD, SPIKE; PMID 16169070]; LRIF1 [HPRD, SPIKE; PMID 16169070]; MAGEA11 [HPRD, SPIKE; PMID 16189514]; UBE2W [HPRD, SPIKE; PMID 16169070, 17145710]; ZHX1 [HPRD, SPIKE; PMID 16169070, 16713569]

Intercellular roles and location: intracellular, receptor

Target: AKR1C3
Identifier: P42330
Protein name: Aldo-keto reductase family 1 member C3